curacin intermediate-[CurG pks] (cpd48570) in ModelSEED biochemistry

formula C24H39N4O10PR2S2, charge 0; SMILES *[NH2+][C@@H](COP(=O)([O-])OCC(C)(C)[C@@H](O)C(=O)NCCC(=O)NCCSC(=O)C[C@H](O)[C@@H]1CSC([C@@H]2C[C@@H]2C)=N1)C(*)=O

MetaCyc Acyl-CurG

Formed in:
- NADPH + 2 H+ + Malonyl-CoA + a holo acp domain within [CurG pks] + a 2-[(1R,2S)-2-methylcyclopropyl]-4,5-dihydro-1,3-thiazole-4-carboxyl--[L-cysteinyl-carrier protein] <=> NADP + CoA + CO2 + ACP + curacin intermediate-[CurG pks] (rxn58144)
Consumed in:
- 2 NADPH + 3 H+ + Malonyl-CoA + curacin intermediate-[CurG pks] + a holo acp domain within [CurH pks] <=> 2 H2O + 2 NADP + CoA + CO2 + curacin intermediate-[CurH pks] + a holo acp domain within [CurG pks] (rxn57529)